Riboflavin biosynthesis in Neisseria meningitidis serogroup C (strain 053442)

Class: Cofactor biosynthesis

Sub-pathway: 5-amino-6-(D-ribitylamino)uracil from GTP
Step 1 of 4: GTP cyclohydrolase-2, gene ribA (NMCC_1137), UniProt A9LZD5, EC 3.5.4.25
  GTP + 4 H2O = 2,5-diamino-6-hydroxy-4-(5-phosphoribosylamino)-pyrimidine + formate + 2 phosphate + 3 H(+) [RHEA:23704]
  Cofactors: Zn(2+)
  Evidence for the pathway: by sequence model

Sub-pathway: riboflavin from 2-hydroxy-3-oxobutyl phosphate and 5-amino-6-(D-ribitylamino)uracil
Step 1 of 2: 6,7-dimethyl-8-ribityllumazine synthase, gene ribH (NMCC_0641), UniProt A9M2W8, EC 2.5.1.78
  (2S)-2-hydroxy-3-oxobutyl phosphate + 5-amino-6-(D-ribitylamino)uracil = 6,7-dimethyl-8-(1-D-ribityl)lumazine + phosphate + 2 H2O + H(+) [RHEA:26152]
  Function: Catalyzes the formation of 6,7-dimethyl-8-ribityllumazine by condensation of 5-amino-6-(D-ribitylamino)uracil with 3,4-dihydroxy-2-butanone 4-phosphate. This is the penultimate step in the biosynthesis of riboflavin.
  Evidence for the pathway: by sequence model
